Possible Homo sapiens genes, matched automatically to the figure's text: MITF, WNT2B, MSX1, OTX1, SFRP2, LEF1, CCND1, FOXD1, FOXG1, PAX6, CAT
Possible Mus musculus genes, matched automatically to the figure's text: Cm, Mitf, Wnt2b, Msx1, Otx1, Sfrp2, Lef1, Ccnd1, Foxd1, Foxg1, Pax6, Cat

Caption: Schematic diagram of the proposed role of Foxg1 in CM development. Graded expression of Foxg1 in the retina is shown in grey with a strong grey shade in the nasal and a lighter one in the temporal component of a wild type (Foxg1+/+) where Foxg1 normally represses the Wnt/β-catenin signalling pathway in the nasal CM (A). Specification of the temporal CM may require the Wnt/β-catenin and/or the Bmp signalling pathways. Foxd1, depicted in graded blue, may restrict expansion of temporal CM fates (A). The high-to-low gradient of expression of Sox2 and that of low-to-high of Pax6 from the central to the peripheral retina are shown in shades of red and purple respectively (A). The yellow shade depicts expression of the central retina markers Sfrp2 and Cyclin D1 examined in this study (A). The CM markers studied are represented in brown in both the wild type (A) and mutant (Foxg1−/−) (B). In the mutant, Wnt/β-catenin signalling is upregulated and the nasal retina is expanded abnormally (B). (For interpretation of the references to colour in this figure legend, the reader is referred to the web version of this article.)
Paper: Foxg1 is required to limit the formation of ciliary margin tissue and Wnt/β-catenin signalling in the developing nasal retina of the mouse. Vassiliki Fotaki, et al. Dev Biol. 2013 Aug 15;380(2):299-313. PMC3722486, F9
Pathway figure: Proposed role of Foxg1 in CM development
